MNXR207206: reaction in the MetaNetX namespace

Reaction: L-citrulline (MNXM1582139) [side 1] + L-glutamine (MNXM37) [side 2] = L-citrulline (MNXM1582139) [side 2] + L-glutamine (MNXM37) [side 1]
Mass and charge balanced. Transport between compartments.
Compounds:
- L-citrulline (MNXM1582139; vmhM:citr_L), C6H13N3O3, charge 0, SMILES NC(=O)NCCC[C@H]([NH3+])C(=O)[O-]
- L-glutamine (MNXM37; chebi:58359), C5H10N2O3, charge 0, SMILES NC(=O)CC[C@H]([NH3+])C(=O)[O-]

The same reaction in each source database:
- VMH r2058: L-glutamine [cytosol] + L-citrulline [extracellular] => L-glutamine [extracellular] + L-citrulline [cytosol]
